Pathway: thiamine diphosphate biosynthesis
Organism: Bacteroides thetaiotaomicron (strain ATCC 29148 / DSM 2079 / JCM 5827 / CCUG 10774 / NCTC 10582 / VPI-5482 / E50)

Class: Cofactor biosynthesis

Member: Phosphomethylpyrimidine synthase, gene thiC (BT_0650), UniProt Q8AA15, EC 4.1.99.17
  5-amino-1-(5-phospho-beta-D-ribosyl)imidazole + S-adenosyl-L-methionine = 4-amino-2-methyl-5-(phosphooxymethyl)pyrimidine + CO + 5'-deoxyadenosine + formate + L-methionine + 3 H(+) [RHEA:24840]
  Cofactors: [4Fe-4S] cluster
  Evidence for the pathway: by sequence model
Member: Thiazole synthase, gene thiG (BT_0651), UniProt Q8AA14, EC 2.8.1.10
  [ThiS sulfur-carrier protein]-C-terminal-Gly-aminoethanethioate + 2-iminoacetate + 1-deoxy-D-xylulose 5-phosphate = [ThiS sulfur-carrier protein]-C-terminal Gly-Gly + 2-[(2R,5Z)-2-carboxy-4-methylthiazol-5(2H)-ylidene]ethyl phosphate + 2 H2O + H(+) [RHEA:26297]
  Location: Cytoplasm
  Function: Catalyzes the rearrangement of 1-deoxy-D-xylulose 5-phosphate (DXP) to produce the thiazole phosphate moiety of thiamine. Sulfur is provided by the thiocarboxylate moiety of the carrier protein ThiS. In vitro, sulfur can be provided by H(2)S.
  Evidence for the pathway: by sequence model

Sub-pathway: thiamine phosphate from 4-amino-2-methyl-5-diphosphomethylpyrimidine and 4-methyl-5-(2-phosphoethyl)-thiazole
Step 1 of 1: Thiamine-phosphate synthase, gene thiE (BT_0652), UniProt Q8AA13, EC 2.5.1.3
  2-[(2R,5Z)-2-carboxy-4-methylthiazol-5(2H)-ylidene]ethyl phosphate + 4-amino-2-methyl-5-(diphosphooxymethyl)pyrimidine + 2 H(+) = thiamine phosphate + CO2 + diphosphate [RHEA:47844]
  2-(2-carboxy-4-methylthiazol-5-yl)ethyl phosphate + 4-amino-2-methyl-5-(diphosphooxymethyl)pyrimidine + 2 H(+) = thiamine phosphate + CO2 + diphosphate [RHEA:47848]
  4-methyl-5-(2-phosphooxyethyl)-thiazole + 4-amino-2-methyl-5-(diphosphooxymethyl)pyrimidine + H(+) = thiamine phosphate + diphosphate [RHEA:22328]
  Cofactors: Mg(2+)
  Function: Condenses 4-methyl-5-(beta-hydroxyethyl)thiazole monophosphate (THZ-P) and 2-methyl-4-amino-5-hydroxymethyl pyrimidine pyrophosphate (HMP-PP) to form thiamine monophosphate (TMP).
  Evidence for the pathway: by sequence model
